heterolactic fermentation (P122-PWY)

Organism: Pseudomonas aeruginosa PAO1
Source: PAMDB

Proteins
Enolase (eno, PA3635); Glucokinase (glk, PA3193); Glucose-6-phosphate 1-dehydrogenase (zwf, PA3183); Glucose-6-phosphate isomerase (pgi, PA4732); Ribulose-phosphate 3-epimerase (rpe, PA0607); Phosphoglycerate kinase (pgk, PA0552); Glyceraldehyde-3-phosphate dehydrogenase A (gapA, PA3195); Pyruvate kinase I (pykF, PA1498); L-lactate dehydrogenase (lldA, PA2382); L-lactate dehydrogenase [cytochrome] (lldD, PA4771); fructokinase (mtlZ, PA2344); alcohol dehydrogenase (adhA, PA5427); D-lactate dehydrogenase_ (ldhA, PA0927); Pyruvate kinase II (pykA, PA4329); S-(hydroxymethyl)glutathione dehydrogenase (frmA, PA3629); probable glucose-6-phosphate dehydrogenase (PA5439); probable glyceraldehyde-3-phosphate dehydrogenase (PA3001); alcohol dehydrogenase (Zn-dependent) (PA2119); probable glyceraldehyde-3-phosphate dehydrogenase triosephosphate dehydrogenase (PA2323); probable alcohol dehydrogenase (Zn-dependent) (PA4097); probable iron-containing alcohol dehydrogenase (PA1146); probable alcohol dehydrogenase (Zn-dependent) (PA2275); probable iron-containing alcohol dehydrogenase (PA5186); probable iron-containing alcohol dehydrogenase (PA1991); probable alcohol dehydrogenase (Zn-dependent) (PA2188); probable alcohol dehydrogenase (Zn-dependent) (PA2158)

Metabolites
Hydrogen ion; ATP; ADP; Water; NADH; NADPH; NAD+; NADP+; phosphate; coenzyme A; Ethanol; Carbon dioxide; acetyl-CoA; Acetaldehyde; pyruvate; (R)-lactate; (S)-lactate; acetyl phosphate; phosphoenolpyruvate; D-Fructose; b-D-Glucose; 3-phospho-D-glycerate; D-glyceraldehyde 3-phosphate; 1,3-bisphospho-D-glycerate; D-xylulose 5-phosphate; D-ribulose 5-phosphate; 2-phospho-D-glycerate; D-gluconate 6-phosphate; β-D-glucose 6-phosphate; β-D-fructofuranose 6-phosphate; 6-phospho D-glucono-1,5-lactone